Relations of Homo sapiens MMP21 in Comparative Toxicogenomics Database, through Pathway Commons

MMP21 is affected by all-trans-retinoic acid [PMID 16984259]; aristolochic acid A [PMID 33212167]; benzo[a]pyrene [PMID 27901495, 30157460]; phorbol 13-acetate 12-myristate [PMID 16984259]; tebuconazole [PMID 30458266]; valproic acid [PMID 29154799].